Candidate Homo sapiens genes, from OCR of the figure and alias matching: SOX2, NANOG, BMP4, FGF2, IGF1, GRB2, APC, CTNNB1, SMAD2, SMAD3, HPAT5, MIR367, CTCF, SON, PRDM14, FOXP1

Caption: Layers of gene expression control in primed human PSCs. Overview of the major determinants of global gene expression in hPSCs cultured under conventional (primed) culture conditions. (A) The core transcription factors OCT4, SOX2 and NANOG form an autoregulatory network and repress distinct lineage fates in hESCs (; ). (B) Crosstalk among the major signaling pathways in hESCs as proposed by . According to this model, activation of the PI3K/AKT pathway by IGF1 or FGF2 promotes the self-renewal of hESCs via two mechanisms. First, PI3K/AKT modulates the threshold of SMAD2/3 activity, allowing for the activation of NANOG but not mesendoderm-associated genes. As shown in A, the activation of NANOG stimulates the expression of core pluripotency genes and blocks neuroectoderm differentiation. Active PI3K/AKT also inhibits MEK/ERK and maintains GSK3β activity, which blocks β-catenin-mediated stimulation of pro-differentiation genes. Note that Wnt/β-catenin signaling has a distinct role in mESCs, where it functions to promote self-renewal instead of differentiation (; ; ). (C) Chromatin-modifying enzymes with functional significance in hESC self-renewal include EZH1/2, which deposit H3K27me3 (; ), and enzymes that control the levels of H3K4me3 (; ). (D) Various non-coding RNAs regulate the human pluripotent state. Transposon-derived lncRNAs, including HERVH and HPAT5, contribute to the self-renewal of hESCs (; ), as does miR-302/367 (; ; ). However, let-7 miRNA blocks the processing of pluripotency transcripts and is inhibited by LIN28 (; ; ). (E) Other major determinants of gene expression in hPSCs. (Left) Metabolites, such as methionine (Met) and glucose (Gluc), generate substrates for histone modifications in hPSCs (; ). (Middle) The spliceosome produces a pluripotency-specific isoform of the transcription factor FOXP1, while SON ensures the accurate splicing of OCT4 and PRDM14 (; ). (Right) Insulated neighborhoods established by cohesion-associated CTCF loops constrain enhancer-promoter interactions at human pluripotency loci ().
Paper: Mechanisms of gene regulation in human embryos and pluripotent stem cells. Thorold W. Theunissen, et al. Development. 2017 Dec 15;144(24):4496-4509. PMC5769625, F2
Pathway figure: Layers of gene expression control in primed human PSCs
